Pathway figure: Bile Acids and GPBAR-1: Dynamic Interaction Involving Genes, Environment and Gut Microbiome
Paper: Bile Acids and GPBAR-1: Dynamic Interaction Involving Genes, Environment and Gut Microbiome. Piero Portincasa, et al. Nutrients. 2020 Dec;12(12):3709. PMC7760347, F1a

Caption: (A) Sites of synthesis and metabolism of primary, secondary, and tertiary bile acids (BA) in humans. Cholesterol in the liver undergoes modification of the sterol ring, oxidation, and shortening of the side chain. The classical “neutral” pathway involves the cytochrome P450 enzyme, cholesterol 7α-hydroxylase (CYP7A1), and contributes to about 75–90% of total BA pool consisting of cholic acid (CA) and chenodeoxycholic acid (CDCA). The alternative “acidic” pathway is mitochondrial and contributes to 10–25% of total BA pool [,] with the rate-limiting enzyme cholesterol 27α-hydroxylase (CYP27A1) and then 25-hydroxycholesterol 7-alpha-hydroxylase (CYP7B1) [,] to produce CDCA. BA in the liver undergo conjugation with amino acids, glycine or taurine (ratio of 3:1), via N-acyl amidation at carbon 24 of the aliphatic side chain [] and active biliary secretion. In the colon the resident bacteria interact with primary BA by dehydroxylation, dehydrogenation, 7α-dehydroxylation and epimerization. By this pathway, secondary BA are the dihydroxy deoxycholic acid (DCA) and the monohydroxy lithocholic acid (LCA). The 7α-dehydrogenation of CDCA forms the dihydroxy 7α-oxo-LCA which is metabolized to the “tertiary” 7β-epimer, the dihydroxy ursodeoxycholic acid (UDCA). In the liver, a small amount of LCA is quickly transformed to sulphonated form (S-LCA). In the terminal ileum, BA uptake is about 80% by active transport within the enterocytes. In the colon, secondary BA undergo passive diffusion and reabsorption (~15%) [] into the portal tract. (B) Relative composition of hepatic and gallbladder bile in healthy humans. Left: major solutes; right: contribution of individual bile acids. Changing the composition of the BA pool could ultimately influence the signalling ability of BA on nuclear receptors such as farnesoid X receptor (FXR), pregnane X receptor (PXR), vitamin D receptor (VDR), as well as the membrane-associated receptors G protein-coupled bile acid receptor 1 (GPBAR-1) and sphingosine-1-phosphate receptor 2 (S1PR2) [,,].
